EC 3.5.1.38: glutamin-(asparagin-)ase

Other names: glutaminase-asparaginase; L-ASNase/L-GLNase; L-asparagine/L-glutamine amidohydrolase
Class: Hydrolases (EC 3.-.-.-) > Acting on carbon-nitrogen bonds, other than peptide bonds (EC 3.5.-.-) > In linear amides (EC 3.5.1.-)
Reaction catalysed:
- L-glutamine + H2O = L-glutamate + NH4(+)
- L-asparagine + H2O = L-aspartate + NH4(+)
Rhea reactions: L-glutamine + H2O = L-glutamate + NH4(+) (RHEA:15889); L-asparagine + H2O = L-aspartate + NH4(+) (RHEA:21016)
Comments:
- L-asparagine is hydrolyzed at 0.8 of the rate of L-glutamine.
- The D-isomers are also hydrolyzed, more slowly. cf. EC 3.5.1.1 and EC 3.5.1.2.

Swiss-Prot proteins (6 in 6 organisms):
- Acinetobacter glutaminasificans: ansB (P10172)
- Delftia acidovorans (Pseudomonas acidovorans) (Comamonas acidovorans): ansB (P83712)
- Pseudomonas aeruginosa (strain ATCC 15692 / DSM 22644 / CIP 104116 / JCM 14847 / LMG 12228 / 1C / PRS 101 / PAO1): ansB (Q9I407)
- Pseudomonas fluorescens biotype A: ansB (O68897)
- Pseudomonas putida (strain ATCC 47054 / DSM 6125 / CFBP 8728 / NCIMB 11950 / KT2440): ansB (Q88K39)
- Pseudomonas sp. (strain ATCC 29598 / 7A): ansB (P10182)
